EMC1 (Homo sapiens): relations recorded in Comparative Toxicogenomics Database
Gene-to-gene relations here were derived automatically, often by joining two papers through a shared chemical. They need not mean that one gene acts on the other.

EMC1 has its expression controlled by FGF2 [PMID 37664457]; INS [PMID 28628672].
EMC1 is affected by 2,3,7,8-tetrachlorodibenzodioxine [PMID 21296121]; 3-isobutyl-1-methyl-7H-xanthine [PMID 28628672]; 4,4'-sulfonyldiphenol [PMID 28628672, 34186270]; 5-fluorouracil [PMID 16584549]; Bisphenol B [PMID 34186270]; Resveratrol [PMID 23557933]; atrazine [PMID 22378314]; benzo[a]pyrene [PMID 22316170]; bisphenol A [PMID 34186270]; bisphenol F [PMID 34186270]; dexamethasone [PMID 28628672]; dicrotophos [PMID 28302478]; indometacin [PMID 28628672]; ivermectin [PMID 32959892]; methotrexate [PMID 24449571]; ribonucleotide; sodium arsenite [PMID 33939924]; sunitinib [PMID 31533062]; testosterone enanthate [PMID 17440010]; vorinostat [PMID 27188386].
EMC1 is in a complex with CAPRIN1.